tod (ZFIN:ZDB-GENE-070117-2433)
Organism: Danio rerio
Type: Gene Ontology causal activity model

Annotated activities:
- ZDB-GENE-070117-2433 acts causally upstream of or within developmental pigmentation [PMID 9007256]